Automatic matches of the figure's words to Homo sapiens gene names (unchecked): CECR, CYP3A4, APC, PROC

Caption: Metabolic pathway of irinotecan. The prodrug irinotecan is hydrolyzed by carboxylesterase (CES) to produce an active metabolite SN-38, and subsequently detoxified by UDP-glucuronosyltransferase 1As (UGT1As) to produce an inactive metabolite SN-38 glucuronide (SN-38G). Irinotecan is also metabolized by cytochrome P450 3A4 (CYP3A4) to produce another inactive metabolite APC
Paper: Association of carboxylesterase 1A genotypes with irinotecan pharmacokinetics in Japanese cancer patients. Kimie Sai, et al. Br J Clin Pharmacol. 2010 Aug;70(2):222-233. PMC2911552, F1
Pathway figure: Metabolic pathway of irinotecan
